MNXR162401: reaction in the MetaNetX namespace

Reaction: Phosphatidylglycerophosphate ditetradecanoyl + H2O = Phosphatidylglycerol ditetradecanoyl + phosphate
Not balanced or not checked.
Compounds:
- Phosphatidylglycerophosphate ditetradecanoyl (MNXM1093960; biggM:pgpditetdec)
- H2O (WATER; mnx:WATER), H2O, charge 0, SMILES [H]O[H]
- Phosphatidylglycerol ditetradecanoyl (MNXM1093980; biggM:phosglcditetdec)
- phosphate (MNXM9; chebi:43474), HO4P, charge -2, SMILES [H]OP(=O)([O-])[O-]

The same reaction in each source database:
- BiGG PTDGT: H+ + Phosphate + Phosphatidylglycerol ditetradecanoyl = H2O H2O + Phosphatidylglycerophosphate ditetradecanoyl
